Organism: Clostridium cellulolyticum H10
Source: RegPrecise 3
Regulator type: RNA regulatory element
Size: 2 genes in 1 operons
Method: comparative genomics reconstruction; positions are relative to the first gene's start codon

Regulated operons:
Operon pheS-pheT
  Element: CAAAAGCAATGATGG... at -292 (score 130.3)
  pheS (Ccel_1442): Phenylalanyl-tRNA synthetase alpha chain (EC 6.1.1.20)
  pheT (Ccel_1443): Phenylalanyl-tRNA synthetase beta chain (EC 6.1.1.20)

Regulon: T-box(Phe) regulon
Biological process: Amino acid metabolism
Effector: Phe-tRNA
Regulator family: RF00230
Regulog: T-box(Phe) - Clostridiaceae
